Pathway figure: Effect of exosomes derived from glioma stem cells and containing miR-26a on the BBB
Paper: Exosomes Interactions with the Blood–Brain Barrier: Implications for Cerebral Disorders and Therapeutics. Zaynab Osaid, et al. Int J Mol Sci. 2023 Nov;24(21). PMC10648512, F3
Automatic matches of the figure's words to Homo sapiens gene names (unchecked): GSC, PDK1, MTOR, PTEN

Caption: Effect of exosomes derived from glioma stem cells and containing miR-26a on the BBB. Increased vascular endothelial growth factor (VEGF) expression in exosomes derived from glioma stem cells (GSC) pre-transfected with miR-26a led to further VEGF upregulation in human brain microvascular endothelial cell (HBMEC) after uptake. miR-26a targets the tumor suppressor PTEN and reduces its expression; the result of this regulation is the activation of the PI3K/Akt signaling pathway to stimulate angiogenesis and proliferation of HBMEC. The figure was created with BioRender.
